Reaction: kanosamine = Kanosamine 6-phosphate
Not balanced or not checked.

The same reaction in each source database:
- ModelSEED: Kanosamine = Kanosamine 6-phosphate

Names: R06588

Source identifiers: ModelSEED rxn04441
MetaNetX MNXR134689
